Vhl (MGI:MGI:103223)
GO-CAM causal activity model. Organism: Mus musculus.

Annotated activities:
- Vhl acts causally upstream of or within negative regulation of hypoxia-inducible factor-1alpha signaling pathway (occurs in pancreas) [mutant phenotype: PMID 25186293]
- Vhl acts causally upstream of or within negative regulation of hypoxia-inducible factor-1alpha signaling pathway [mutant phenotype: PMID 25186293]
- Vhl acts causally upstream of or within pancreatic A cell differentiation [mutant phenotype: PMID 25186293]
- Vhl acts causally upstream of or within protein catabolic process (occurs in fibroblast; input Hif1a) [mutant phenotype: PMID 12832481]
- Vhl acts causally upstream of or within eye pigmentation [mutant phenotype: PMID 22627278]
- Vhl acts causally upstream of or within regulation of apoptotic signaling pathway [genetic interaction: PMID 15456877]
- Vhl acts causally upstream of or within negative regulation of hypoxia-inducible factor-1alpha signaling pathway (occurs in epithelial cell of pancreas) [mutant phenotype: PMID 25186293]
- Vhl acts causally upstream of or within proteasomal protein catabolic process (input Hif1a) [mutant phenotype: PMID 17981124]
- Vhl acts causally upstream of or within negative regulation of thymocyte apoptotic process [mutant phenotype: PMID 15456877]
- Vhl acts causally upstream of or within camera-type eye morphogenesis [mutant phenotype: PMID 22627278]
- Vhl acts causally upstream of or within type B pancreatic cell differentiation [mutant phenotype: PMID 25186293]
- Vhl acts causally upstream of or within regulation of protein localization [mutant phenotype: PMID 22627278]
- Vhl acts causally upstream of or within iris morphogenesis [genetic interaction: PMID 22627278]
- Vhl acts causally upstream of or within negative regulation of gene expression [mutant phenotype: PMID 22627278]
- Vhl acts causally upstream of or within ciliary body morphogenesis [mutant phenotype: PMID 22627278]
- Vhl acts causally upstream of or within protein transport [direct assay: PMID 16129783]
- Vhl acts causally upstream of or within angiogenesis [mutant phenotype: PMID 16537898]
- Vhl acts causally upstream of or within extracellular matrix organization (occurs in cardiovascular system) [mutant phenotype: PMID 16537898]
- Vhl acts causally upstream of or within regulation of gene expression [mutant phenotype: PMID 22627278]
- Vhl acts causally upstream of or within blood vessel endothelial cell migration (occurs in cardiovascular system; results in movement of blood vessel endothelial cell) [mutant phenotype: PMID 16537898]
- Vhl acts causally upstream of or within melanin metabolic process [mutant phenotype: PMID 22627278]
- Vhl acts causally upstream of or within homeostasis of number of retina cells [mutant phenotype: PMID 22627278]
- Vhl acts causally upstream of or within regulation of thymocyte apoptotic process [genetic interaction: PMID 15456877]
- Vhl acts causally upstream of or within negative regulation of endothelial cell differentiation (occurs in pancreas) [mutant phenotype: PMID 25186293]
- Vhl acts causally upstream of or within positive regulation of epithelial cell proliferation [mutant phenotype: PMID 22627278]
- Vhl has protein binding; input Rbx1 [physical interaction: PMID 15601820]
- Vhl has protein binding; input Cul2 [physical interaction: PMID 15601820]
- Vhl has protein binding; input Elob [physical interaction: PMID 15601820]
- Vhl has protein binding; input Eloc [physical interaction: PMID 15601820]
- Vhl has protein-containing complex binding [direct assay: PMID 17825299]
Other statements:
- Vhl (located in cilium (part of kidney cell)) [direct assay: PMID 17825299]
- Vhl (located in cytoplasm) [direct assay: PMID 16129783]
- Vhl (located in nucleolus) [direct assay: PMID 16129783]
- Vhl (located in nucleoplasm) [direct assay: PMID 16129783]
- Vhl (located in nucleus) [direct assay: PMID 16129783]
- Vhl (part of Cul2-RING ubiquitin ligase complex) [direct assay: PMID 16129783]